Type: synthetic organic

Targets:
1. GABAA receptor α1 subunit [GABRA1] (allosteric modulator, inverse agonist, non-selective; human)
2. GABAA receptor α2 subunit [GABRA2] (allosteric modulator, inverse agonist, non-selective; human)
3. GABAA receptor α3 subunit [GABRA3] (allosteric modulator, inverse agonist, non-selective; human)
4. GABAA receptor α5 subunit [GABRA5] (allosteric modulator, inverse agonist, selective; human; partially selective; PMID 30275042)

Ligand: MRK016